Lbh (MGI:MGI:1925139)
GO-CAM causal activity model. Organism: Mus musculus.

Annotated activities:
- Lbh acts causally upstream of or within positive regulation of DNA-templated transcription [PMID 11336496]
Other statements:
- Lbh (located in nucleus) [PMID 11336496]